vinylidene chloride
Rattus norvegicus, Comparative Toxicogenomics Database, MeSH C029297

Vinylidene chloride results in increased expression of protein:
- Bcam, Cdc42bpa, Crp, Hba-a2, Hp, Igg-2a, Map2k5, MUP1, Prkce, Slc27a1, Spink1 (PMID 14565772)

Interactions in context:
- CYP2E1 protein results in increased metabolism of vinylidene chloride (PMID 15319346)
- CYP2F4 protein results in increased metabolism of vinylidene chloride (PMID 15319346)
- [vinylidene chloride co-treated with chloroacetic acid] results in increased expression of HMOX1 protein (PMID 9860887)
- [vinylidene chloride co-treated with chloroacetic acid] results in increased expression of HSPD1 protein (PMID 9860887)
